Reaction class: C1y-C5x:*-*:C1x+N1x+O1a-C1x+N1x+O5x
KEGG reaction class RC02239 (atom-type changes at the reaction centre, the different atoms and the matched atoms)

## Substrate-product pairs
  4-Hydroxycyclophosphamide / 4-Ketocyclophosphamide

## Reactions
  4-Hydroxycyclophosphamide <=> 4-Ketocyclophosphamide (R08277)

## Pathways
  Drug metabolism - cytochrome P450 (rn00982)

## Orthologs
  cytochrome P450 family 3 subfamily A4 [EC:1.14.13.32 1.14.14.55 1.14.14.56 1.14.14.57 1.14.14.73 1.14.14.-] (K17689)
